Il20ra (MGI:MGI:3605069)
Organism: Mus musculus
Type: Gene Ontology causal activity model

Annotated activities:
- Il20ra has interleukin-20 binding; input Il20 [physical interaction: PMID 21844205]
- Il20ra acts causally upstream of or within regulation of bone resorption [mutant phenotype: PMID 21844205]
- Il20ra acts causally upstream of or within positive regulation of intrinsic apoptotic signaling pathway [genetic interaction: PMID 23468852]
- Il20ra acts causally upstream of or within cytokine-mediated signaling pathway [mutant phenotype: PMID 21844205]